Regulon: NsrR regulon
Organism: Roseovarius sp. 217
Source: RegPrecise 3
Regulator type: Transcription factor
Regulation mode: repressor
Size: 11 genes in 4 operons
Method: comparative genomics reconstruction; positions are relative to the first gene's start codon
Biological process: Nitrosative stress response
Effector: Nitric oxide
Regulator family: Rrf2
Regulator locus tag: ROS217_14291, ROS217_02155
Regulog: NsrR - Rhodobacterales

Regulated operons:
- nsrR-ccoN-ccoO-ccoQ-ccoP. Site: TCGGTATTGTAAATACCTA at -41 (score 6.4). Genes: nsrR (ROS217_02155): Nitrite-sensitive transcriptional repressor NsrR; ccoN (ROS217_02160): Cytochrome c oxidase subunit CcoN (EC 1.9.3.1); ccoO (ROS217_02165): Cytochrome c oxidase subunit CcoO (EC 1.9.3.1); ccoQ: Cytochrome c oxidase subunit CcoQ (EC 1.9.3.1); ccoP (ROS217_02175): Cytochrome c oxidase subunit CcoP (EC 1.9.3.1).
- nsrR. Site: TAGGTATTGTAAATACCGA at -41 (score 6.4). Genes: nsrR (ROS217_14291): Nitrite-sensitive transcriptional repressor NsrR.
- PF01812-ROS217_14301-nnrU. Site: TCGGTATTTACAATACCTA at -94 (score 6.4). Genes: PF01812 (ROS217_14296): 5-formyltetrahydrofolate cyclo-ligase (EC 6.3.3.2); ROS217_14301: NnrS protein involved in response to NO; nnrU (ROS217_14306): NnrU family protein, required for expression of nitric oxide and nitrite reductases (Nir and Nor).
- PF01152-dnrN. Site: TAGGTATTTACAATACCGA at -33 (score 6.4). Genes: PF01152 (ROS217_02150): Truncated hemoglobin; dnrN (ROS217_02145): Nitric oxide-dependent regulator DnrN or NorA.
